Ortholog: glycosyltransferase AglE
KEGG ortholog K23686
Symbol: aglE
EC: 2.4.1.-

## Functional classification
KEGG Orthology (KO) > Brite Hierarchies > Protein families: metabolism > Glycosyltransferases
Glycosyltransferases > N-Glycan biosynthesis > Dol-linked oligosaccharide

## Cross-references
COG: COG0463
CAZy: GT2

## References
Abu-Qarn M et al. Identification of AglE, a second glycosyltransferase involved in N glycosylation of the Haloferax volcanii S-layer glycoprotein. J Bacteriol 190:3140-6 (2008) PMID:18310347
